# Cytochrome b (gene cytB, UniProt Q1P9Q0, BMDBP01489)

Organism: Bos taurus
Type: enzyme
General function: Energy production and conversion

## Associated metabolites
Iron; Heme